Equation: 5-amino-6-(5-phospho-D-ribitylamino)uracil + NADP(+) = 5-amino-6-(5-phospho-D-ribosylamino)uracil + NADPH + H(+)
Left side:
- 5-amino-6-(5-phospho-D-ribitylamino)uracil [5-amino-6-(5-phosphoribitylamino)uracil(2−)]: CHEBI:58421; formula C9H15N4O9P, charge -2; SMILES Nc1c(NC[C@H](O)[C@H](O)[C@H](O)COP(=O)([O-])[O-])[nH]c(=O)[nH]c1=O
- NADP(+) [NADP(3−)]: CHEBI:58349; formula C21H25N7O17P3, charge -3; SMILES NC(=O)c1ccc[n+]([C@@H]2O[C@H](COP(=O)([O-])OP(=O)([O-])OC[C@H]3O[C@@H](n4cnc5c(N)ncnc54)[C@H](OP(=O)([O-])[O-])[C@@H]3O)[C@@H](O)[C@H]2O)c1
Right side:
- 5-amino-6-(5-phospho-D-ribosylamino)uracil [5-amino-6-(5-phospho-D-ribosylamino)uracil(2−)]: CHEBI:58453; formula C9H13N4O9P, charge -2; SMILES Nc1c(N[C@@H]2O[C@H](COP(=O)([O-])[O-])[C@@H](O)[C@H]2O)[nH]c(=O)[nH]c1=O
- NADPH [NADPH(4−)]: CHEBI:57783; formula C21H26N7O17P3, charge -4; SMILES NC(=O)C1=CN([C@@H]2O[C@H](COP(=O)([O-])OP(=O)([O-])OC[C@H]3O[C@@H](n4cnc5c(N)ncnc54)[C@H](OP(=O)([O-])[O-])[C@@H]3O)[C@@H](O)[C@H]2O)C=CC1
- H(+) [hydron]: CHEBI:15378; formula H, charge 1; SMILES [H+]
Reaction SMILES (left to right): NC1=C(NC[C@H](O)[C@H](O)[C@H](O)COP(=O)([O-])[O-])NC(=O)NC1=O.NC(=O)C1=CC=C[N+]([C@@H]2O[C@H](COP(=O)([O-])OP(=O)([O-])OC[C@H]3O[C@@H](N4C=NC5=C4N=CN=C5N)[C@H](OP(=O)([O-])[O-])[C@@H]3O)[C@@H](O)[C@H]2O)=C1>>NC1=C(N[C@@H]2O[C@H](COP(=O)([O-])[O-])[C@@H](O)[C@H]2O)NC(=O)NC1=O.NC(=O)C1=CN([C@@H]2O[C@H](COP(=O)([O-])OP(=O)([O-])OC[C@H]3O[C@@H](N4C=NC5=C4N=CN=C5N)[C@H](OP(=O)([O-])[O-])[C@@H]3O)[C@@H](O)[C@H]2O)C=CC1.[H+]
Status: approved, chemically balanced.

Enzymes curated in Swiss-Prot (18 proteins, 18 organisms):
- Arabidopsis thaliana (Mouse-ear cress): PYRR (Q9STY4; experimental; PMID:23150645)
- Escherichia coli (strain K12): ribD (P25539; physiological direction left-to-right; experimental; PMID:9068650)
- Zea mays (Maize): PYRR (K7WIZ6; experimental; PMID:23150645)
- Actinobacillus pleuropneumoniae (Haemophilus pleuropneumoniae): ribD (P50853)
- Aquifex aeolicus (strain VF5): ribD (O66534)
- Bacillus amyloliquefaciens (Bacillus velezensis): ribD (P70814)
- Bacillus subtilis (strain 168): ribD (P17618)
- Buchnera aphidicola subsp. Acyrthosiphon pisum (strain APS) (Acyrthosiphon pisum symbiotic bacterium): ribD2 (P57534)
- Buchnera aphidicola subsp. Baizongia pistaciae (strain Bp): ribD (Q89AB0)
- Buchnera aphidicola subsp. Schizaphis graminum (strain Sg): ribD2 (Q8K9A3)
- Chlamydia muridarum (strain MoPn / Nigg): ribD (Q9PLJ6)
- Chlamydia pneumoniae (Chlamydophila pneumoniae): ribD (Q9Z735)
- Chlamydia trachomatis serovar D (strain ATCC VR-885 / DSM 19411 / UW-3/Cx): ribD (O84735)
- Corynebacterium ammoniagenes (Brevibacterium ammoniagenes): ribD (O24750)
- Haemophilus influenzae (strain ATCC 51907 / DSM 11121 / KW20 / Rd): ribD (P44326)
- Mycobacterium tuberculosis (strain ATCC 25618 / H37Rv): ribD (P9WPH1)
- Mycobacterium tuberculosis (strain CDC 1551 / Oshkosh): ribD (P9WPH0)
- Synechocystis sp. (strain ATCC 27184 / PCC 6803 / Kazusa): ribD (Q55158)

Literature: PMID:18500821, PMID:30756

Enzyme classification: EC 1.1.1.193, 5-amino-6-(5-phosphoribosylamino)uracil reductase
Gene Ontology function: GO:0008703 5-amino-6-(5-phosphoribosylamino)uracil reductase activity
Cross-references: EcoCyc RIBOFLAVINSYNREDUC-RXN; MetaCyc RIBOFLAVINSYNREDUC-RXN; KEGG R03458
Rhea entry RHEA:17845.
